Complex: NLRC4 inflammasome
Organism: Homo sapiens
Complex Portal accession: CPX-4144
Also called: NAIP-NLRC4 inflammasome; IPAF inflammasome; CASP1-NLRC4 inflammasome; CASP1-IPAF inflammasome

A pro-inflammatory thiol protease complex that acts as effective cytosolic surveillance to detect bacteria that bears flagella or/and a T3SS. Primarily acts in macrophages, monocytes and dendritic cells. Activating platform for Caspase-1 (CPX-952) through proximity-induced self-cleavage in an ATP-dependent reaction. Activated Caspase-1 cleaves interleukins 1beta (IL1B, P01584) and IL18 (Q14116) releasing the mature cytokines which are involved in a variety of inflammatory processes and is also involved in pyroptosis of macrophages, a special case of cell death, associated with infection by intracellular pathogens where it cleaves GSDMD (P57764). NLRC4 inflammasome also induces eicosanoid production. It belongs to the family of Inflammasomes that includes NLRP1 inflammasome (CPX-4082), NLRP3 inflammasome (CPX-4141), pyrin inflammasome (CPX-4143) and AIM2 inflammasome (CPX-4142). Gain-of-function mutations in NLRC4 as the cause of a syndrome of infantile enterocolitis and recurrent macrophage activation syndrome.

Properties: The NLRC4 inflammasome is a multimeric protein complex that typically comprises sensor (NAIP), nucleator (NLRC4), adaptor (PYCARD/ASC), and effector (zymogen procaspase-1) subunits. In absence of a ligand NLRC4 is maintained in an inactive state. Assembly is triggered by NAIP subunit in response to stimuli when NAIP acts as a platform for NLRC4 self-oligomerization. NLRC4 in activated NLRC4-NAIP binds PYD (pyrin domain) of PYCARD (ASC) via its CARD domain. This causes PYCARD (ASC) to convert to a prion-like form and generate long PYCARD (ASC) filaments (or specks) that are crucial to inflammasome activation. Pro-caspase-1 then interacts with PYCARD (ASC) through CARD-CARD interactions and forms its own prion-like filaments that branch off of the PYCARD (ASC) filaments. This complex can be formed without the adapter protein PYCARD (ASC), with lower catalytic activity. In this case, the CARD domain of procaspase-1 directly binds the CARD domain of NLRC4 that is also able to nucleate to form filaments.

Gene Ontology: cytoplasm (GO:0005737); pyroptosis (GO:0070269); positive regulation of inflammatory response (GO:0050729); cysteine-type endopeptidase activity (GO:0004197); positive regulation of interleukin-1 beta production (GO:0032731); pattern recognition receptor signaling pathway (GO:0002221); endopeptidase activator activity (GO:0061133); inflammasome complex (GO:0061702); icosanoid biosynthetic process (GO:0046456)

Components:
CASP1 (Caspase-1, UniProt P29466)
NAIP (Baculoviral IAP repeat-containing protein 1, UniProt Q13075)
NLRC4 (NLR family CARD domain-containing protein 4, UniProt Q9NPP4)
PYCARD (Apoptosis-associated speck-like protein containing a CARD, UniProt Q9ULZ3)

Disease: Macrophage activation syndrome [EFO:1001806]: A serious complication of childhood systemic inflammatory disorders that is thought to be caused by excessive activation and proliferation of T-lymphocytes and macrophages. It is seen predominantly in children with systemic onset juvenile idiopathic arthritis.; Enterocolitis [EFO:1001481]: Enterocolitis or coloenteritis is an inflammation of the digestive tract, involving enteritis of the small intestine and colitis of the colon. It may be caused by various infections, with bacteria, viruses, fungi, parasites, or other causes. Common clinical manifestations of enterocolitis are frequent diarrhoeal defecations, with or without nausea, vomiting, abdominal pain, fever, chills, alteration of general condition. General manifestations are given by the dissemination of the infectious agent or its toxins throughout the body, or - most frequently - by significant losses of water and minerals, the consequence of diarrhea and vomiting.
EC: 3.4.22.36
PDB structures: 6n1h, 6mks, 6n1i, 3j63, 1bmq, 1ibc, 1ice, 1rwk, 1rwm, 1rwn, 1rwo, 1rwp, 1rwv, 1rww, 1rwx, 1sc1, 1sc4, 2fqq, 2h48, 2h4w, 2h4y, 2h51, 2hbq, 2hbz, 3d6f, 3d6h, 3d6m, 3e4c, 3ns7, 5fna, 5mmv, 5mtk, 6bz9, 6f6r, 1sc3, 2h54, 2hbr, 2hby
EMDB maps: EMD-8903, EMD-9137, EMD-8902, EMD-5830
Evidence: biological system reconstruction evidence based on inference from background scientific knowledge used in manual assertion (ECO:0005547)
References: PMID 25879286, PMID 30279182, PMID 29196474, PMID 20303873, PMID 26121197, PMID 29247997, PMID 19237518